A KEGG ortholog group

Reactions catalysed:
  gamma-L-Glutamyl-L-propargylglycine + 2-Oxoglutarate + Oxygen <=> L-gamma-Glutamyl-(3R)-L-beta-ethynylserine + Succinate + CO2 (R12411)

Pathways:
  Biosynthesis of various other secondary metabolites (map00997)
  Metabolic pathways (map01100)
  Biosynthesis of secondary metabolites (map01110)

Modules:
  Ethynylserine biosynthesis, lysine => ethynylserine (M00906)

This ortholog is L-gamma-glutamyl-L-propargylglycine hydroxylase.
KEGG ortholog K23673
Symbol: besE
EC: 1.14.11.-

References:
  Marchand JA et al. Discovery of a pathway for terminal-alkyne amino acid biosynthesis. Nature 567:420-424 (2019) PMID:30867596
